Peptidoglycan biosynthesis in Chloroflexus aggregans (strain MD-66 / DSM 9485)

Class: Cell wall biogenesis

Member: Phospho-N-acetylmuramoyl-pentapeptide-transferase, gene mraY (Cagg_2848), UniProt B8G5X7, EC 2.7.8.13
  UDP-N-acetyl-alpha-D-muramoyl-L-alanyl-gamma-D-glutamyl-meso-2,6-diaminopimeloyl-D-alanyl-D-alanine + di-trans,octa-cis-undecaprenyl phosphate = di-trans,octa-cis-undecaprenyl diphospho-N-acetyl-alpha-D-muramoyl-L-alanyl-D-glutamyl-meso-2,6-diaminopimeloyl-D-alanyl-D-alanine + UMP [RHEA:28386]
  Cofactors: Mg(2+)
  Location: Cell membrane; Multi-pass membrane protein
  Evidence for the pathway: by sequence model
Member: UDP-N-acetylenolpyruvoylglucosamine reductase, gene murB (Cagg_2855), UniProt B8G5Y4, EC 1.3.1.98
  UDP-N-acetyl-alpha-D-muramate + NADP(+) = UDP-N-acetyl-3-O-(1-carboxyvinyl)-alpha-D-glucosamine + NADPH + H(+) [RHEA:12248]
  Cofactors: FAD
  Location: Cytoplasm
  Evidence for the pathway: by sequence model
Member: UDP-N-acetylmuramate--L-alanine ligase, gene murC (Cagg_2854), UniProt B8G5Y3, EC 6.3.2.8
  UDP-N-acetyl-alpha-D-muramate + L-alanine + ATP = UDP-N-acetyl-alpha-D-muramoyl-L-alanine + ADP + phosphate + H(+) [RHEA:23372]
  Location: Cytoplasm
  Function: Cell wall formation.
  Evidence for the pathway: by sequence model
